Pathway figure: Procoagulant changes that occur with COVID-19 and potential therapeutics
Paper: Revisiting the Protein C Pathway: An Opportunity for Adjunctive Intervention in COVID-19?. Michael Mazzeffi, et al. Anesth Analg. 2020 Jun 16 :10.1213/ANE.0000000000005059. PMC7302080, F1
Text mining of the figure suggests these Homo sapiens genes: TMPRSS2, PARL, ACE2, VIL1, SERPINE1, PROCR, COX8A

Caption: Procoagulant changes that occur with COVID-19 and potential therapeutics. A, SARS-CoV-2 entry leads to increased tissue factor expression on the endothelial cell surface, as well as factor VIII and PAI-1 release. Excessive thrombin generation leads to a proinflammatory state through PAR1 signaling. The net effect is an increase in apoptosis, propagation of proinflammatory signaling, and a decrease in endothelial cell barrier function. B, Recombinant thrombomodulin activates protein C and leads to anti-inflammatory signaling through PAR1, as well as anticoagulant actions including cleavage of activated factor V and factor VIII. Reduction of activated factor V reduces prothrombinase activity and subsequently thrombin production. APC and 3K3A-APC activate PAR1, which leads to anti-inflammatory actions via the sphingosine kinase and β-arrestin 2 pathways. These changes result in a decrease in apoptosis and reduced proinflammatory cytokine release, as well as enhanced endothelial cell barrier function. The Figure created with Motifolio Toolkit (Motifolio Inc, Ellicott City, MD). ACE2 indicates angiotensin-converting enzyme 2; APC, activated protein C; COVID-19, coronavirus disease 2019; PAI-1, plasminogen activator inhibitor-1; PAR1, protease-activated receptor 1; SARS-CoV-2, severe acute respiratory syndrome coronavirus-2; TMPRSS2, transmembrane protease serine 2.
